Organism: Rhizobium etli (strain ATCC 51251 / DSM 11541 / JCM 21823 / NBRC 15573 / CFN 42)

Sub-pathway: L-valine from pyruvate
Step 2 of 4: Ketol-acid reductoisomerase (NADP(+)), gene ilvC (RHE_CH02744), UniProt Q2K6M2, EC 1.1.1.86
  (2R)-2,3-dihydroxy-3-methylbutanoate + NADP(+) = (2S)-2-acetolactate + NADPH + H(+) [RHEA:22068]
  (2R,3R)-2,3-dihydroxy-3-methylpentanoate + NADP(+) = (S)-2-ethyl-2-hydroxy-3-oxobutanoate + NADPH + H(+) [RHEA:13493]
  Cofactors: Mg(2+)
  Function: Involved in the biosynthesis of branched-chain amino acids (BCAA). Catalyzes an alkyl-migration followed by a ketol-acid reduction of (S)-2-acetolactate (S2AL) to yield (R)-2,3-dihydroxy-isovalerate. In the isomerase reaction, S2AL is rearranged via a Mg-dependent methyl migration to produce 3-hydroxy-3-methyl-2-ketobutyrate (HMKB). In the reductase reaction, this 2-ketoacid undergoes a metal-dependent reduction by NADPH to yield (R)-2,3-dihydroxy-isovalerate.
  Evidence for the pathway: by sequence model
Step 3 of 4: Dihydroxy-acid dehydratase, gene ilvD (RHE_CH01704), UniProt Q2K9I7, EC 4.2.1.9
  (2R)-2,3-dihydroxy-3-methylbutanoate => 3-methyl-2-oxobutanoate + H2O [RHEA:24809]
  (2R,3R)-2,3-dihydroxy-3-methylpentanoate => (S)-3-methyl-2-oxopentanoate + H2O [RHEA:27694]
  Cofactors: [2Fe-2S] cluster, Mg(2+)
  Function: Functions in the biosynthesis of branched-chain amino acids. Catalyzes the dehydration of (2R,3R)-2,3-dihydroxy-3-methylpentanoate (2,3-dihydroxy-3-methylvalerate) into 2-oxo-3-methylpentanoate (2-oxo-3-methylvalerate) and of (2R)-2,3-dihydroxy-3-methylbutanoate (2,3-dihydroxyisovalerate) into 2-oxo-3-methylbutanoate (2-oxoisovalerate), the penultimate precursor to L-isoleucine and L-valine, respectively.
  Evidence for the pathway: by sequence model

Pathway: L-valine biosynthesis (amino-acid biosynthesis) in Rhizobium etli (strain ATCC 51251 / DSM 11541 / JCM 21823 / NBRC 15573 / CFN 42).
